Prostate cancer
KEGG network variation map nt06272, Homo sapiens
Category: Disease view; Cancer

## Members
  PTEN-PIP3-AKT signaling pathway (N00220): PTEN -| PIP3 -> AKT
  Mutation-inactivated PTEN to PI3K signaling pathway (N00052): PTEN* // PIP3 -> AKT
  Loss of NKX3-1 to PI3K signaling pathway (N00082): NKX3-1* // AKT -| BAD
  Androgen receptor signaling pathway (N00083): (T,DHT) -> AR => KLK3
  Mutation-activated AR to androgen receptor signaling pathway (N00085): (T,DHT,E2,P4,FLUT,DHA,A4,F,E) -> AR* => KLK3
  Amplified AR to androgen receptor signaling pathway (N00084): (T,DHT) -> AR* => KLK3
  p27-Cell cycle G1/S (N00091): (SCF+SKP2) -| CDKN1B -| ((CCNA,CCNE)+CDK2) -> RB1 // E2F
  Loss of CDKN1B to p27-cell cycle G1/S (N00093): CDKN1B* // (CCNE+CDK2) -> RB1 // E2F
  TMPRSS2-ERG fusion to transcriptional activation (N00128): TMPRSS2-ERG => (PLAU,PLAT,MMP3,MMP9,ZEB1,IL1R2)
  TMPRSS2-ERG fusion to transcriptional repression (N00129): TMPRSS2-ERG =| SPINT1
  TMPRSS2-ETV5 fusion to transcriptional activation (N00130): TMPRSS2-ETV5 => (PLAU,MMP9)

## Diseases
  Prostate cancer (H00024)

## Cross-references
  PATH: hsa05215
